Reaction: H(+) [side 1] + ADP [side 1] + Gly pro L [side 1] + phosphate [side 1] = ATP [side 1] + Gly pro L [side 2] + H2O [side 1]
Mass and charge balanced. Transport between compartments.
Compounds:
- H(+) (MNXM1; mnx:PROTON), H, charge 1, SMILES [H+]
- ADP (MNXM40333; chebi:456216), C10H12N5O10P2, charge -3, SMILES NC1=NC=NC2=C1N=CN2[C@@H]1O[C@H](COP(=O)([O-])OP(=O)([O-])[O-])[C@@H](O)[C@H]1O
- Gly pro L (MNXM8670; biggM:gly_pro__L)
- phosphate (MNXM9; chebi:43474), HO4P, charge -2, SMILES [H]OP(=O)([O-])[O-]
- ATP (MNXM3; chebi:30616), C10H12N5O13P3, charge -4, SMILES NC1=NC=NC2=C1N=CN2[C@@H]1O[C@H](COP(=O)([O-])OP(=O)([O-])OP(=O)([O-])[O-])[C@@H](O)[C@H]1O
- H2O (WATER; mnx:WATER), H2O, charge 0, SMILES [H]O[H]

The same reaction in each source database:
- BiGG: ADP C10H12N5O10P2 [cytosol] + H+ [cytosol] + Phosphate [cytosol] + Gly pro L C7H12N2O3 [cytosol] = ATP C10H12N5O13P3 [cytosol] + H2O H2O [cytosol] + Gly pro L C7H12N2O3 [extracellular]
- ModelSEED: H2O [inside] + ATP [inside] + gly-pro-L [outside] = ADP [inside] + Phosphate [inside] + H+ [inside] + gly-pro-L [inside]

Names: Dipeptide transport via ABC system gly pro L; Dipeptide transport via ABC system (gly-pro-L); DIPEPabc14
EC numbers: 3.A.1.5.-
Source identifiers: BiGG DIPEPabc14, ModelSEED rxn05538
MetaNetX MNXR97472
